ZWILCH (Zwilch, kinetochore associated, homolog (Drosophila))
Signalling relations curated in SPIKE. Organism: Homo sapiens.

Interacts with: ZW10 (Y2H) [PMID 17145710]